Category: Matrix
Organism: Homo sapiens
Source: Wang, function

Members (8):
- COL1A1, FN1, VTN, WNT2, WNT3, WNT4, WNT5A, WNT7A